Organism: Mus musculus

Receptors in cell-cell communication lists:
1. Shank1 (SH3 and multiple ankyrin repeat domains protein 1): listed by Baccin 2020, OmniPath ligrecextra; most lists have ligand and receptor the other way round; membrane ligand; curators' verdict: not expressed; PMID 10551867, 11087996

Ligand: Sstr2
Protein name: Somatostatin receptor type 2